Sauraur_010100000649 regulon
Staphylococcus aureus subsp. aureus USA300_TCH1516, Abasy Atlas

Targets (5):
- Sauraur_010100000169, immunoglobulin G binding protein A
- USA300HOU_0122, immunoglobulin G binding protein A
- Sauraur_010100000654, response regulator protein
- USA300HOU_1494, response regulator SrrA
- Sauraur_010100000649, staphylococcal respiratory response protein, SrrB
